Organism: Saccharomyces cerevisiae S288C

Components:
1. PBN1 (Protein PBN1, UniProt P25580)
2. GPI14 (GPI mannosyltransferase 1, UniProt P47088)

EC: 2.4.1
Evidence: biological system reconstruction evidence based on inference from background scientific knowledge used in manual assertion (ECO:0005547)
References: PMID 23135325, PMID 16859984

Complex: Glycosylphosphatidylinositol-mannosyltransferase I complex
Complex Portal accession: CPX-1270
Also called: GPI-MT I complex

Mannosyltransferase complex responsible for the transfer of the first alpha-1,4-mannose to the glycosylphosphatidylinositol (GPI) during GPI precursor assembly. GPI is a complex glycolipid with a core structure, phosphoethanolamine-6-mannose-alpha1,2-mannose-alpha1,6-mannose-alpha1,4-glucosamine-alpha1,6-inositol-phospholipid that functions as a membrane anchor for many cell surface proteins.

Gene Ontology: endoplasmic reticulum membrane (GO:0005789); glycosylphosphatidylinositol-mannosyltransferase I complex (GO:1990529); mannosyltransferase activity (GO:0000030); fungal-type cell wall organization (GO:0031505)